17,20-dihydroxy-4-pregnen-3-one
Gnathopogon caerulescens, Comparative Toxicogenomics Database, MeSH C007433

Effects on cell and tissue processes:
- 17,20-dihydroxy-4-pregnen-3-one results in increased androgen receptor signaling pathway, in Sertoli Cells (PMID 23770217)
